Reaction: beta-D-fructose 1,6-bisphosphate + PC00061 = CPLX-128
Not balanced or not checked.

The same reaction in each source database:
- ModelSEED: beta-D-Fructose 1,6-bisphosphate + PC00061 = CPLX-128

Names: R137-RXN.c

Source identifiers: ModelSEED rxn28127
MetaNetX MNXR178196
